NHSL2
Organism: Homo sapiens
Identifier: Q5HYW2
Protein name: NHS-like protein 2

Regulation collected from pathway and interaction resources:
1. Binding partners, no direction known: ABI2 [HuRI, IntAct; PMID 32296183]; ABI3 [HuRI, IntAct; PMID 32296183]; NCK1 [HuRI, IntAct; PMID 32296183]; NCK2 [HuRI, IntAct; PMID 32296183]

Intercellular roles and location: intracellular